penicillin-binding protein 2 (pbpA, PA4003); also called mrdA

Organism: Pseudomonas aeruginosa PAO1
Location: Cytoplasmic Membrane
General function: peptidoglycan biosynthetic process, cell wall biogenesis
Specific function: penicillin binding

Gene Ontology:
Component: Gram-negative-bacterium-type cell wall; membrane
Function: penicillin binding
Process: peptidoglycan biosynthetic process; cell wall biogenesis